hsa-miR-324-5p
Organism: Homo sapiens
Identifier: MIMAT0000761

Regulation collected from pathway and interaction resources:
- SOX2 (Transcription factor SOX-2) induces transcription of hsa-miR-324-5p [TransmiR; PMID 25156079]